Organism: Homo sapiens
Source: PhosphoSitePlus regulatory sites

Modified sites with a known effect (7):
- S26 phosphorylation: LLSGSVLsSPNSNMS | function: protein conformation | process: RNA splicing, altered | PMID 38336291
- S27 phosphorylation: LSGSVLSsPNSNMSS | function: protein conformation | process: RNA splicing, altered | PMID 38336291
- S33 phosphorylation: SSPNSNMsSMVVTAN | function: protein conformation | process: RNA splicing, altered | PMID 38336291
- S34 phosphorylation: SPNSNMSsMVVTANG | function: protein conformation | process: RNA splicing, altered | PMID 38336291
- T38 phosphorylation: NMSSMVVtANGNDSK | function: protein conformation | process: RNA splicing, altered | PMID 38336291
- S44 phosphorylation: VTANGNDsKKFKGED | function: protein conformation | process: RNA splicing, altered | PMID 38336291
- K137 sumoylation: YSNHKELkTDNTLNQ | function: intracellular localization | note: Decreased sumoylation causes export to cytoplasm in glioma cells. | PMID 24286314

Protein: PTBP2 (polypyrimidine tract binding protein 2)
Protein type: RNA processing; RNA-binding
UniProt: Q9UKA9
